palmitate biosynthesis

Organism: Saccharomyces cerevisiae S288C
Source: YeastPathways SGD 22.5

Identifier: PWY3O-8514
Synonyms: fatty acid biosynthesis; saturated fatty acid biosynthesis; palmitic acid biosynthesis; hexadecanoate biosynthesis
Pathway class: Palmitate Biosynthesis
Linked pathways: palmitoyl-CoA -> sphingolipid biosynthesis (yeast) -> palmitoleate biosynthesis; a palmitoyl-[acp] -> stearate biosynthesis III (fungi); a myristoyl-[acp] -> myristate biosynthesis
Evidence: experimental
References: PMID 65153

Summary:
Fatty acids are essential to all organisms except for archaea; they are major constituents of cellular membranes, and are used for energy storage and for posttranslational protein modifications. Most organisms are capable of synthesizing long chain (C12:0-C16:0) saturated fatty acids de novo. Although the initiation and termination reactions may vary, the cyclic series of chain-lengthening reactions are essentially the same across all organisms. The fatty acid chain, which starts as a 2-carbon chain from acetyl-CoA, is extended two carbons at a time by the addition of an acetyl group from malonyl-CoA. When the final length of the fatty acid is achieved, fatty acid synthesis is terminated. Each cycle of chain elongation involves 5 reactions with the following enzymatic activities: malonyl transferase (EC: 2.3.1.39), ketoacyl synthase (EC: 2.3.1.41), ketoacyl reductase (EC: 1.1.1.100), 3-hydroxyacyl dehydratase (EC: 4.2.1.58, 4.2.1.59, and 4.2.1.61), and enoyl-acyl reductase (EC: 1.3.1.10). In yeast, fatty acid biosynthesis is terminated with the release of fatty acyl-CoAs from fatty acid synthase (FAS), the enzyme complex that carries out de novo fatty acid biosynthesis. Palmitoyl- (C16) and stearoyl-CoA (C18) are the main products in yeast, while myristoyl-CoA (C14) is only produced in small amounts. To synthesize palmitoyl-CoA (C16) one acetyl-CoA and 7 malonyl-CoA molecules are required. The elongation substrate, malonyl-CoA is synthesized from the carboxylation of acetyl-CoA (EC 6.4.1.2) by the biotin-containing enzyme, acetyl-CoA carboxylase (Acc1p) [PMID 1350093]). Acetyl-CoA carboxylase is activated by the biotin:apoprotein ligase (Bpl1p) [PMID 7649444]). 

There are two types of FAS systems based on the organization of the catalytic sites. Fungi, animals, and some bacteria have type I FASs, which are large multi-functional proteins that contain all of the requisite catalytic active sites for fatty acid biosynthesis within domains on a single polypeptide (alpha) or on two polypeptides (alpha and beta). Fungal FASs are alpha6beta6 heterododecamers, animal FASs are alpha2 homodimers, and some type I bacterial FASs are alpha6 [PMID 17448991]. Bacteria, plants and mitochondria, on the other hand, have type II FAS systems, which are comprised of independent proteins, whereby each protein catalyzes a single step in the cyclic series of reactions [PMID 15952903].

The yeast FAS complex catalyzes a total of 8 reactions. The alpha subunit(Fas2p) catalyzes 3 reactions, ketoacyl synthase (EC: 2.3.1.41),ketoacyl reductase (EC: 1.1.1.100) and self pantetheinylation and the yeast beta subunit (Fas1p) catalyzes 5 reactions, acetyltransferase (EC 2.3.1.38), malonyl transferase (EC: 2.3.1.39),3-hydroxyacyl dehydratase (EC: 4.2.1.58, 4.2.1.59, and 4.2.1.61),enoyl-acyl reductase (EC: 1.3.1.10), and palmitoyl transferase (EC:2.3.1.-) [PMID 365179, 1100391, 10785388, 3528750, 374077].

FASs are regulated at the transcriptional and translational level as well as posttranslationally. In yeast, FAS is a housekeeping enzyme that is expressed constitutively at a low level, but its expression is also activated by the general yeast transcription factors Rap1, Abf1 and Reb1 [PMID 7925441] and theinositol/choline-responsive transcription factor heterodimer, Ino2p-Ino4p [PMID 1461729, 7862526]. The coordinate expression of the two subunits also appears to be regulated by Fas1p controlling the expression of FAS2 [PMID 11713312]. The FAS subunits are further regulated by proteolytic degradation of excess subunits. While the intact FAS multimeric complex (alpha6beta6 ) is stable, its individual subunits are rapidly degraded [PMID 1735446, 8262967].

Reaction steps:
1. a myristoyl-[acp] + a malonyl-[acp] + H+ => a 3-oxohexadecanoyl-[acp] + CO2 + a soluble [acyl-carrier protein] (EC 2.3.1.179, 2.3.1.41; RXN-9539)
   no enzyme is linked to this step in the database
2. a 3-oxohexadecanoyl-[acp] + NADPH + H+ => a (3R)-3-hydroxyhexadecanoyl-[acp] + NADP+ (EC 2.3.1.86, 2.3.1.85, 1.1.1.100; RXN-9540)
   no enzyme is linked to this step in the database
3. a (3R)-3-hydroxyhexadecanoyl-[acp] => H2O + a (2E)-hexadec-2-enoyl-[acp] (EC 4.2.1.59; 4.2.1.61-RXN)
   no enzyme is linked to this step in the database
4. a (2E)-hexadec-2-enoyl-[acp] + NADPH + H+ => a palmitoyl-[acp] + NADP+ (EC 1.3.1.104, 1.3.1.10, 1.3.1.39; RXN-9542)
   no enzyme is linked to this step in the database
5. a palmitoyl-[acp] + coenzyme A => palmitoyl-CoA + a soluble [acyl-carrier protein] (EC 2.3.1; RXN3O-9780)
   no enzyme is linked to this step in the database
6. palmitoyl-CoA + H2O => H+ + palmitate + coenzyme A (EC 3.1.2.2; PALMITOYL-COA-HYDROLASE-RXN)
   no enzyme is linked to this step in the database

Genes (3): FAS2, OAR1, FAS1
